One subsystem of OptFlux repository model iOD907, a genome-scale metabolic model of Kluyveromyces lactis NRRL Y-1140: 1 reaction and 2 genes.

reaction | equation | compartment | EC | gene rule | PMID
R00432 C4 (GTP+Succinate+CoA<=>GDP+Orthophosphate+Succinyl-CoA) | C00010 CoA + C00044 GTP + C00042 Succinate <=> C00091 Succinyl-CoA + C00035 GDP + C00009 Orthophosphate | mitochondrial | 6.2.1.4 | LSC2_KLULA_KLLA0A05478g and LSC1_KLULA_KLLA0E03235g | -

Subsystem: Citrate cycle (TCA cycle) and Propanoate metabolism